Organism: Homo sapiens
Source: PhosphoSitePlus kinase-substrate dataset
Notation: residue and position, then seven residues on each side, with modifiable residues in lower case

Substrates (1):
- H2AC17 (H2A clustered histone 17): T120 AVLLPkktEsHHkAk in Histone_H2A_C (in vivo)

Kinase: DCAF1 (DDB1 and CUL4 associated factor 1)
